Relations of Homo sapiens OR51B5 in Comparative Toxicogenomics Database, through Pathway Commons
Pathway Commons computed the links between genes from records about chemicals. Many just mean that two genes share a chemical or a treatment in the cited papers.

OR51B5 is affected by CGP 52608 [PMID 28238834]; benzo[a]pyrene [PMID 27901495, 30157460]; bis(2-ethylhexyl) phthalate [PMID 31163220]; phenethyl isothiocyanate [PMID 26678675].
OR51B5 is in a complex with RORA.